A lipid-related gene of Macaca mulatta (LIPID MAPS Proteome Database).

Summary: mouse homolog acts as a receptor for adiponectin; facilitates activation of AMP kinase and PPAR-alpha and increased fatty acid oxidation [RGD, Feb 2006]
KEGG pathways: AMPK signaling pathway; Adipocytokine signaling pathway; Non-alcoholic fatty liver disease (NAFLD)
GO function: hormone binding (IBA); receptor activity (IBA)
GO process: adiponectin-activated signaling pathway (IMP); leptin-mediated signaling pathway (IMP); negative regulation of cell growth (IMP); positive regulation of JAK-STAT cascade (IMP); positive regulation of insulin receptor signaling pathway (IMP)
GO component: apical plasma membrane (IDA); basolateral plasma membrane (IDA); cytoplasm (IDA); integral component of membrane (IEA); plasma membrane (IDA)
Domains: AdipoR/Haemolysin-III-related

The entry described above is Adipor1, adiponectin receptor 1 (Macaca mulatta).